# SUPT6H (SPT6 homolog, histone chaperone and transcription elongation factor)

Organism: Homo sapiens
Source: CollecTRI2
Regulator class: candidate transcription cofactor
Content: signed links from curated resources and from text mining of abstracts (ExTRI2); counts in brackets are statements of an increase or a decrease

Activated targets (10):
- RRN3 (RNA polymerase I transcription factor RRN3): ExTRI2; PMID 25918242
- CYC1 (cytochrome c1): ExTRI2; PMID 18086892
- PPARG (peroxisome proliferator activated receptor gamma): ExTRI2; PMID 37250326
- TP63 (tumor protein p63): ExTRI2; PMID 33542242
- SUPT5H (SPT5 homolog, DSIF elongation factor subunit): ExTRI2; PMID 34543624
- PAAF1 (proteasomal ATPase associated factor 1): ExTRI2; PMID 22316138
- BRCA1 (BRCA1 DNA repair associated): ExTRI2; PMID 32948765, 22316138
- TERT (telomerase reverse transcriptase): ExTRI2; PMID 33305480
- LGALS7B (galectin 7B): ExTRI2; PMID 15902270
- S100A10 (S100 calcium binding protein A10): ExTRI2; PMID 32427586

Repressed targets (1):
- MON1B (MON1 vesicular trafficking associated B): ExTRI2; PMID 21220514

Targets with no sign in the literature, given a positive sign by the database's default rules (6):
- POLI (DNA polymerase iota): ExTRI2; PMID 25918242
- RNMT (RNA guanine-7 methyltransferase): ExTRI2; PMID 34543624
- ESR1 (estrogen receptor 1): ExTRI2; PMID 24441044
- AICDA (activation induced cytidine deaminase): ExTRI2; PMID 22843687
- MYC (MYC proto-oncogene, bHLH transcription factor): ExTRI2; PMID 17234882
- BARD1 (BRCA1 associated RING domain 1): ExTRI2; PMID 22316138
